# UWM6
KEGG compound C18678

Properties
  Formula: C19H18O6
  Exact mass: 342.1103
  Mol weight: 342.34

Reactions
  7,9,12-Decaketide intermediate 3 <=> UWM6 (R09340)
  UWM6 <=> Rabelomycin (R09341)
  UWM6 <=> 2,3-Dehydro-UWM6 + H2O (R09342)
  UWM6 + dTDP-D-olivose <=> C1'-C9-Glycosylated UWM6 + dTDP (R09345, EC 2.4.1.-)

Pathways
  Biosynthesis of type II polyketide products (map01057)
  Biosynthesis of secondary metabolites (map01110)

Classification
  Lipids > PK  Polyketides > PK08 Angucyclines

Cross-references
  PubChem: 124489352
  ChEBI: 81885
